Curated chemical-gene interactions, Comparative Toxicogenomics Database (part 3 of 13)
Organism: Mus musculus

- rhodioloside inhibits the reaction [the compound results in decreased expression of CDH2 protein] (PMID 31682803)
- [the compound co-treated with Dietary Fats co-treated with Diethylhexyl Phthalate] results in increased expression of CDK15 mRNA (PMID 33484791)
- 2-amino-6-boronohexanoic acid inhibits the reaction [the compound results in increased expression of CDKN1A mRNA] (PMID 29673160)
- [Dietary Fats co-treated with the compound] results in increased expression of CDKN1A protein (PMID 38483099)
- Quercetin inhibits the reaction [the compound results in increased expression of CDKN1A mRNA] (PMID 19496084)
- SIRT1 protein inhibits the reaction [the compound results in increased expression of CDKN1A] (PMID 22744176)
- [the compound co-treated with Dietary Fats] results in increased expression of CDKN1A mRNA (PMID 29127188)
- 2-amino-6-boronohexanoic acid inhibits the reaction [the compound results in increased expression of CDKN2A mRNA] (PMID 29673160)
- 2-amino-6-boronohexanoic acid inhibits the reaction [the compound results in increased expression of CDKN2A protein] (PMID 29673160)
- [Dietary Fats co-treated with the compound] results in increased expression of CDKN2A protein (PMID 38483099)
- NTN1 protein inhibits the reaction [the compound results in increased expression of CDKN2A mRNA] (PMID 29059224)
- NTN1 protein inhibits the reaction [the compound results in increased expression of CDKN2A protein] (PMID 29059224)
- CEBPB protein affects the reaction [the compound results in increased expression of TGFB1 protein] (PMID 29266779)
- CEBPB protein inhibits the reaction [the compound results in decreased abundance of angiotensin I (1-7)] (PMID 29266779)
- CEBPB protein inhibits the reaction [the compound results in decreased expression of MAS1 protein] (PMID 29266779)
- CEBPB protein inhibits the reaction [the compound results in decreased expression of MMP2 protein] (PMID 29266779)
- CEBPB protein inhibits the reaction [the compound results in increased expression of IL6 protein] (PMID 29266779)
- [the compound co-treated with Diethylhexyl Phthalate] results in decreased expression of CEL mRNA (PMID 31606821)
- [the compound co-treated with Diethylhexyl Phthalate] results in decreased expression of CELA1 mRNA (PMID 31606821)
- [the compound co-treated with Diethylhexyl Phthalate] results in decreased expression of CELA2A mRNA (PMID 31606821)
- [the compound co-treated with Diethylhexyl Phthalate] results in decreased expression of CELA3B mRNA (PMID 31606821)
- [Huang Qi co-treated with Coptidis rhizoma extract co-treated with Aconitic Acid co-treated with Centella asiatica extract] inhibits the reaction [[the compound co-treated with NG-Nitroarginine Methyl Ester] results in decreased expression of CELF2 mRNA] (PMID 38282657)
- [Huang Qi co-treated with Coptidis rhizoma extract co-treated with Aconitic Acid co-treated with Centella asiatica extract] inhibits the reaction [[the compound co-treated with NG-Nitroarginine Methyl Ester] results in decreased expression of CELF2 protein] (PMID 38282657)
- [the compound co-treated with NG-Nitroarginine Methyl Ester] results in decreased expression of CELF2 mRNA (PMID 38282657)
- [the compound co-treated with NG-Nitroarginine Methyl Ester] results in decreased expression of CELF2 protein (PMID 38282657)
- Diethylhexyl Phthalate inhibits the reaction [[the compound co-treated with Dietary Fats] results in decreased expression of CELF4 mRNA] (PMID 33484791)
- [the compound co-treated with Dietary Fats] results in decreased expression of CELF4 mRNA (PMID 33484791)
- [the compound co-treated with Dietary Fats co-treated with Diethylhexyl Phthalate] results in increased expression of CES2D-PS mRNA (PMID 33484791)
- [the compound co-treated with Diethylhexyl Phthalate] results in decreased expression of CES2H mRNA (PMID 31606821)
- [the compound co-treated with Dietary Fats co-treated with Diethylhexyl Phthalate] results in increased expression of CES4A mRNA (PMID 33484791)
- Diethylhexyl Phthalate inhibits the reaction [[the compound co-treated with Dietary Fats] results in increased expression of CFAP45 mRNA] (PMID 33484791)
- [the compound co-treated with Dietary Fats] results in increased expression of CFAP45 mRNA (PMID 33484791)
- Diethylhexyl Phthalate inhibits the reaction [[the compound co-treated with Dietary Fats] results in decreased expression of CFAP69 mRNA] (PMID 33484791)
- [the compound co-treated with Dietary Fats] results in decreased expression of CFAP69 mRNA (PMID 33484791)
- [the compound co-treated with Dietary Fats co-treated with Diethylhexyl Phthalate] results in increased expression of CHGA mRNA (PMID 33484791)
- [the compound co-treated with Dietary Fats co-treated with Diethylhexyl Phthalate] results in decreased expression of CHIL3 mRNA (PMID 33484791)
- [the compound co-treated with Dietary Fats] results in increased expression of CHKA mRNA (PMID 29127188)
- Diethylhexyl Phthalate inhibits the reaction [[the compound co-treated with Dietary Fats] results in decreased expression of CHRNA4 mRNA] (PMID 33484791)
- [the compound co-treated with Dietary Fats] results in decreased expression of CHRNA4 mRNA (PMID 33484791)
- [the compound co-treated with Dietary Fats co-treated with Diethylhexyl Phthalate] results in decreased expression of CHST8 mRNA (PMID 33484791)
- [the compound co-treated with Dietary Fats] results in increased expression of CIDEA mRNA (PMID 29127188)
- rhodioloside inhibits the reaction [the compound results in decreased expression of CLDN11 protein] (PMID 31682803)
- Diethylhexyl Phthalate inhibits the reaction [[the compound co-treated with Dietary Fats] results in increased expression of CLEC4D mRNA] (PMID 33484791)
- [the compound co-treated with Dietary Fats] results in increased expression of CLEC4D mRNA (PMID 33484791)
- [the compound co-treated with Diethylhexyl Phthalate] results in decreased expression of CLPS mRNA (PMID 31606821)
- [the compound co-treated with Dietary Fats co-treated with Diethylhexyl Phthalate] results in increased expression of CNPY1 mRNA (PMID 33484791)
- CNR1 protein promotes the reaction [the compound results in decreased expression of INS1 protein] (PMID 26967640)
- MIR29A mRNA inhibits the reaction [the compound results in increased expression of CNR1 mRNA] (PMID 30642005)
- MIR29A mRNA inhibits the reaction [the compound results in increased expression of CNR1 protein] (PMID 30642005)
- [the compound co-treated with CNR1 protein] affects the expression of IGF1R protein (PMID 30721768)
- Curcumin analog inhibits the reaction [the compound results in increased expression of COL1A1 mRNA] (PMID 28700904)
- Curcumin inhibits the reaction [the compound results in increased expression of COL1A1 mRNA] (PMID 28700904)
- [Dietary Fats co-treated with the compound] results in increased expression of COL1A1 mRNA (PMID 29988851)
- Glucagon analog inhibits the reaction [[Dietary Fats co-treated with the compound] results in increased expression of COL1A1 mRNA] (PMID 29988851)
- Valsartan inhibits the reaction [the compound results in increased expression of COL3A1 protein] (PMID 29266779)
- [fatostatin co-treated with the compound] results in increased expression of COL4A1 mRNA (PMID 29420703)
- MIR29A mRNA inhibits the reaction [the compound results in increased expression of COL4A2 mRNA] (PMID 30642005)
- 3-((6-(2-methoxyphenyl)pyrimidin-4-yl)amino)phenyl)methane sulfonamide inhibits the reaction [the compound results in increased expression of COL4A4 mRNA] (PMID 33631230)
- Valsartan inhibits the reaction [the compound results in increased expression of COL4A4 mRNA] (PMID 33631230)
- [the compound co-treated with Dietary Fats co-treated with Diethylhexyl Phthalate] results in increased expression of COL7A1 mRNA (PMID 33484791)
- [the compound co-treated with Dietary Fats] results in decreased expression of COX5B mRNA (PMID 37337224)
- tianhuang inhibits the reaction [[the compound co-treated with Dietary Fats] results in decreased expression of COX5B mRNA] (PMID 37337224)
- [the compound co-treated with Diethylhexyl Phthalate] results in decreased expression of CPA1 mRNA (PMID 31606821)
- [the compound co-treated with Diethylhexyl Phthalate] results in decreased expression of CPA2 mRNA (PMID 31606821)
- [the compound co-treated with Diethylhexyl Phthalate] results in decreased expression of CPB1 mRNA (PMID 31606821)
- [Huang Qi co-treated with Coptidis rhizoma extract co-treated with Aconitic Acid co-treated with Centella asiatica extract] inhibits the reaction [[the compound co-treated with NG-Nitroarginine Methyl Ester] results in decreased expression of CPEB2 mRNA] (PMID 38282657)
- [Huang Qi co-treated with Coptidis rhizoma extract co-treated with Aconitic Acid co-treated with Centella asiatica extract] inhibits the reaction [[the compound co-treated with NG-Nitroarginine Methyl Ester] results in decreased expression of CPEB2 protein] (PMID 38282657)
- [the compound co-treated with NG-Nitroarginine Methyl Ester] results in decreased expression of CPEB4 mRNA (PMID 38282657)
- [the compound co-treated with NG-Nitroarginine Methyl Ester] results in decreased expression of CPEB4 protein (PMID 38282657)
- Acrylamide inhibits the reaction [the compound results in increased expression of CPT1A mRNA] (PMID 34896238)
- [Dietary Fats co-treated with the compound] results in decreased expression of CPT1A mRNA (PMID 29988851)
- Glucagon analog inhibits the reaction [[Dietary Fats co-treated with the compound] results in decreased expression of CPT1A mRNA] (PMID 29988851)
- [the compound co-treated with Diethylhexyl Phthalate] results in decreased expression of CPT1C mRNA (PMID 31606821)
- CREB1 protein affects the reaction [[the compound co-treated with Dietary Fats] results in increased expression of FN1 protein] (PMID 27292126)
- HDAC3 protein affects the reaction [[the compound co-treated with Dietary Fats] results in increased expression of CREB1 protein] (PMID 27292126)
- MIR10A mRNA affects the reaction [[the compound co-treated with Dietary Fats] results in increased expression of CREB1 protein] (PMID 27292126)
- [the compound co-treated with Dietary Fats] results in increased expression of CREB1 protein (PMID 27292126)
- Diethylhexyl Phthalate promotes the reaction [[the compound co-treated with Dietary Fats] results in increased expression of CRP protein] (PMID 33484791)
- [the compound co-treated with Dietary Fats] results in increased expression of CRP protein (PMID 33484791)
- Diethylhexyl Phthalate inhibits the reaction [[the compound co-treated with Dietary Fats] results in increased expression of CRYBB3 mRNA] (PMID 33484791)
- [the compound co-treated with Dietary Fats] results in increased expression of CRYBB3 mRNA (PMID 33484791)
- [the compound co-treated with Dietary Fats co-treated with Diethylhexyl Phthalate] results in increased expression of CSN1S2A mRNA (PMID 33484791)
- Diethylhexyl Phthalate inhibits the reaction [[the compound co-treated with Dietary Fats] results in increased expression of CSTDC5 mRNA] (PMID 33484791)
- [the compound co-treated with Dietary Fats] results in increased expression of CSTDC5 mRNA (PMID 33484791)
- [the compound co-treated with Dietary Fats] affects the expression of CTH mRNA (PMID 29127188)
- 5-Methoxypsoralen inhibits the reaction [the compound results in increased phosphorylation of CTNNB1 protein] (PMID 34428446)
- Tadalafil inhibits the reaction [the compound results in increased phosphorylation of CTNNB1 protein] (PMID 34428446)
- [the compound co-treated with Diethylhexyl Phthalate] results in decreased expression of CTRB1 mRNA (PMID 31606821)
- [the compound co-treated with Diethylhexyl Phthalate] results in decreased expression of CTRC mRNA (PMID 31606821)
- [the compound co-treated with Diethylhexyl Phthalate] results in decreased expression of CTRL mRNA (PMID 31606821)
- formononetin inhibits the reaction [the compound results in increased expression of CTSK mRNA] (PMID 35315182)
- formononetin inhibits the reaction [the compound results in increased expression of CTSK protein] (PMID 35315182)
- [the compound co-treated with Diethylhexyl Phthalate] results in increased expression of CTSK mRNA (PMID 31606821)
- CXCL12 protein inhibits the reaction [[Dietary Fats co-treated with the compound] results in decreased expression of KLF15 protein] (PMID 34310909)
- CXCL12 protein inhibits the reaction [[Dietary Fats co-treated with the compound] results in increased expression of FN1 protein] (PMID 34310909)
- CXCL12 protein inhibits the reaction [[Dietary Fats co-treated with the compound] results in increased expression of TGFB1 protein] (PMID 34310909)
- KLF15 gene mutant form inhibits the reaction [CXCL12 protein inhibits the reaction [[Dietary Fats co-treated with the compound] results in increased expression of FN1 protein]] (PMID 34310909)
- KLF15 gene mutant form inhibits the reaction [CXCL12 protein inhibits the reaction [[Dietary Fats co-treated with the compound] results in increased expression of TGFB1 protein]] (PMID 34310909)
- manganese(III)-tetrakis(4-benzoic acid)porphyrin inhibits the reaction [[the compound co-treated with Oxygen deficiency] results in decreased expression of CXCL12 mRNA] (PMID 18227068)
- [the compound co-treated with Oxygen deficiency] results in decreased expression of CXCL12 mRNA (PMID 18227068)
- Diethylhexyl Phthalate inhibits the reaction [[the compound co-treated with Dietary Fats] results in increased expression of CYB561 mRNA] (PMID 33484791)
- [the compound co-treated with Dietary Fats] results in increased expression of CYB561 mRNA (PMID 33484791)
- 2,5-dihydroxybenzoic acid inhibits the reaction [[the compound co-treated with Niacinamide] results in increased expression of CYBB mRNA] (PMID 37120126)
- [fatostatin co-treated with the compound] results in increased expression of CYBB mRNA (PMID 29420703)
- Metformin inhibits the reaction [[the compound co-treated with Niacinamide] results in increased expression of CYBB mRNA] (PMID 37120126)
- [the compound co-treated with Niacinamide] results in increased expression of CYBB mRNA (PMID 37120126)
- Telmisartan inhibits the reaction [the compound results in increased expression of CYBB protein] (PMID 21381899)
- ginsenoside Rg3 inhibits the reaction [[the compound co-treated with Dietary Fats] results in increased expression of CYCS protein] (PMID 39579577)
- Metformin inhibits the reaction [the compound affects the localization of CYCS protein] (PMID 34649470)
- phillyrin inhibits the reaction [the compound affects the localization of CYCS protein] (PMID 34649470)
- Metformin promotes the reaction [the compound results in increased expression of CYP1A1 mRNA] (PMID 22342832)
- the compound promotes the reaction [Dietary Fats results in decreased expression of CYP1A1 mRNA] (PMID 29382564)
- [the compound co-treated with Dietary Fats] results in decreased expression of CYP1A2 mRNA (PMID 29127188)
- [Dietary Fats co-treated with the compound] results in decreased expression of CYP27A1 mRNA (PMID 29382564)
- [the compound co-treated with Dietary Fats co-treated with Diethylhexyl Phthalate] results in increased expression of CYP2A22 mRNA (PMID 33484791)
- [the compound co-treated with Dietary Fats co-treated with Diethylhexyl Phthalate] results in increased expression of CYP2A4 mRNA (PMID 33484791)
- Berberine inhibits the reaction [the compound results in increased expression of CYP2B10 mRNA] (PMID 22342832)
- the compound promotes the reaction [Dietary Fats results in decreased expression of CYP2B10 mRNA] (PMID 29382564)
- [the compound co-treated with Dietary Fats] results in increased expression of CYP2B13 mRNA (PMID 29127188)
- Berberine promotes the reaction [the compound results in increased expression of CYP2B9 mRNA] (PMID 22342832)
- Metformin promotes the reaction [the compound results in increased expression of CYP2B9 mRNA] (PMID 22342832)
- [the compound co-treated with Dietary Fats] results in increased expression of CYP2B9 mRNA (PMID 29127188)
- [the compound co-treated with Dietary Fats] results in increased expression of CYP2C39 mRNA (PMID 29127188)
- Berberine inhibits the reaction [the compound results in increased expression of CYP3A11 mRNA] (PMID 22342832)
- [Dietary Fats co-treated with the compound] results in decreased expression of CYP3A11 mRNA (PMID 29382564)
- Diethylhexyl Phthalate inhibits the reaction [[the compound co-treated with Dietary Fats] results in decreased expression of CYP3A16 mRNA] (PMID 33484791)
- [the compound co-treated with Dietary Fats] results in decreased expression of CYP3A16 mRNA (PMID 33484791)
- [the compound co-treated with Dietary Fats co-treated with Diethylhexyl Phthalate] results in decreased expression of CYP3A57 mRNA (PMID 33484791)
- [the compound co-treated with Dietary Fats co-treated with Diethylhexyl Phthalate] results in increased expression of CYP3A63-PS mRNA (PMID 33484791)
- Berberine inhibits the reaction [the compound results in increased expression of CYP4A10 mRNA] (PMID 22342832)
- Berberine inhibits the reaction [the compound results in increased expression of CYP4A14 mRNA] (PMID 22342832)
- [the compound co-treated with Dietary Fats] results in decreased expression of CYP4F14 mRNA (PMID 29127188)
- Acrylamide inhibits the reaction [the compound results in increased expression of CYP7A1 mRNA] (PMID 34896238)
- [Dietary Fats co-treated with the compound] results in decreased expression of CYP7A1 mRNA (PMID 29382564)
- [Dietary Fats co-treated with the compound] results in decreased expression of CYP7A1 protein (PMID 29382564)
- [Dietary Fats co-treated with the compound] results in decreased expression of CYP7B1 mRNA (PMID 29382564)
- [the compound co-treated with Dietary Fats] results in decreased expression of CYP7B1 mRNA (PMID 29127188)
- [Dietary Fats co-treated with the compound] results in decreased expression of CYP8B1 mRNA (PMID 29382564)
- montelukast inhibits the reaction [the compound results in increased expression of CYSLTR1 mRNA] (PMID 27702591)
- montelukast inhibits the reaction [the compound results in increased expression of CYSLTR1 protein] (PMID 27702591)
- [the compound co-treated with Diethylhexyl Phthalate] results in decreased expression of DAO mRNA (PMID 31606821)
- [the compound co-treated with Dietary Fats co-treated with Diethylhexyl Phthalate] results in increased expression of DAPL1 mRNA (PMID 33484791)
- NTN1 protein promotes the reaction [the compound results in increased expression of DCC mRNA] (PMID 29059224)
- NTN1 protein promotes the reaction [the compound results in increased expression of DCC protein] (PMID 29059224)
- FGF21 protein affects the reaction [the compound results in increased expression of DDIT3] (PMID 23499715)
- ginsenoside Rg3 inhibits the reaction [[the compound co-treated with Dietary Fats] results in increased expression of DDIT3 protein] (PMID 39579577)
- [Huang Qi co-treated with Coptidis rhizoma extract co-treated with Aconitic Acid co-treated with Centella asiatica extract] inhibits the reaction [[the compound co-treated with NG-Nitroarginine Methyl Ester] results in increased expression of DDIT3 mRNA] (PMID 38282657)
- linderalactone inhibits the reaction [the compound results in increased expression of DDIT3 protein] (PMID 37757635)
- [the compound co-treated with bisphenol A] results in increased expression of DDIT3 protein (PMID 29935216)
- [the compound co-treated with Dietary Fats] results in increased expression of DDIT3 protein (PMID 39579577)
- [the compound co-treated with Ethinyl Estradiol] results in increased expression of DDIT3 mRNA (PMID 29935216)
- [the compound co-treated with Ethinyl Estradiol] results in increased expression of DDIT3 protein (PMID 29935216)
- [the compound co-treated with NG-Nitroarginine Methyl Ester] results in increased expression of DDIT3 mRNA (PMID 38282657)
- [the compound co-treated with octylphenol] results in increased expression of DDIT3 mRNA (PMID 29935216)
- [the compound co-treated with octylphenol] results in increased expression of DDIT3 protein (PMID 29935216)
- the compound promotes the reaction [bisphenol A results in increased expression of DDIT3 mRNA] (PMID 29935216)
- sulforaphane inhibits the reaction [the compound results in increased expression of DDIT3 protein] (PMID 24967692)
- Diethylhexyl Phthalate inhibits the reaction [[the compound co-treated with Dietary Fats] results in increased expression of DERL3 mRNA] (PMID 33484791)
- [the compound co-treated with Dietary Fats] results in increased expression of DERL3 mRNA (PMID 33484791)
- [Dietary Fats co-treated with the compound] results in increased expression of DGAT1 mRNA (PMID 33812996)
- NUS1 protein inhibits the reaction [[Dietary Fats co-treated with the compound] results in increased expression of DGAT1 mRNA] (PMID 33812996)
- [the compound co-treated with Dietary Fats] results in increased expression of DHRS9 mRNA (PMID 29127188)
- [the compound co-treated with NQO1 protein mutant form] results in increased secretion of DIABLO protein (PMID 23458895)
- [the compound co-treated with Dietary Fats co-treated with Diethylhexyl Phthalate] results in decreased expression of DIO3 mRNA (PMID 33484791)
- [the compound co-treated with Dietary Fats co-treated with Diethylhexyl Phthalate] results in increased expression of DNAH5 mRNA (PMID 33484791)
- [Dietary Fats co-treated with the compound] results in increased expression of DNM1L mRNA (PMID 33812996)
- Folic Acid deficiency promotes the reaction [the compound results in decreased expression of DNMT1 mRNA] (PMID 28422052)
- Folic Acid inhibits the reaction [the compound results in decreased expression of DNMT1 mRNA] (PMID 28422052)
- INS1 protein inhibits the reaction [the compound results in decreased expression of DNMT1 mRNA] (PMID 28422052)
- [the compound co-treated with Dietary Fats] results in increased expression of DNMT1 mRNA (PMID 29127188)
- [the compound co-treated with Dietary Fats] results in increased expression of DNMT1 protein (PMID 29127188)
- [the compound co-treated with Dietary Fats] results in increased expression of DNMT3A mRNA (PMID 29127188)
- [the compound co-treated with Dietary Fats] results in increased expression of DNMT3A protein (PMID 29127188)
- [the compound co-treated with Dietary Fats] results in increased expression of DNMT3B mRNA (PMID 29127188)
- [the compound co-treated with Dietary Fats] results in increased expression of DNMT3B protein (PMID 29127188)
- Diethylhexyl Phthalate inhibits the reaction [[the compound co-treated with Dietary Fats] results in decreased expression of EDARADD mRNA] (PMID 33484791)
- [the compound co-treated with Dietary Fats] results in decreased expression of EDARADD mRNA (PMID 33484791)
- [Huang Qi co-treated with Coptidis rhizoma extract co-treated with Aconitic Acid co-treated with Centella asiatica extract] inhibits the reaction [[the compound co-treated with NG-Nitroarginine Methyl Ester] results in decreased expression of EDEM3 mRNA] (PMID 38282657)
- [Huang Qi co-treated with Coptidis rhizoma extract co-treated with Aconitic Acid co-treated with Centella asiatica extract] inhibits the reaction [[the compound co-treated with NG-Nitroarginine Methyl Ester] results in decreased expression of EDEM3 protein] (PMID 38282657)
- [the compound co-treated with NG-Nitroarginine Methyl Ester] results in decreased expression of EDEM3 mRNA (PMID 38282657)
- [the compound co-treated with NG-Nitroarginine Methyl Ester] results in decreased expression of EDEM3 protein (PMID 38282657)
- [the compound co-treated with Dietary Fats co-treated with Diethylhexyl Phthalate] results in decreased expression of EFNA3 mRNA (PMID 33484791)
- [the compound co-treated with Diethylhexyl Phthalate] results in decreased expression of EGF mRNA (PMID 31606821)
- [Dietary Fats co-treated with the compound] results in decreased expression of EHHADH mRNA (PMID 30129056)
- nuciferine inhibits the reaction [[Dietary Fats co-treated with the compound] results in decreased expression of EHHADH mRNA] (PMID 30129056)
- [Dietary Fats co-treated with the compound] results in increased expression of EIF2AK3 protein (PMID 33812996)
- ginsenoside Rg3 inhibits the reaction [[the compound co-treated with Dietary Fats] results in increased phosphorylation of EIF2AK3 protein] (PMID 39579577)
- NUS1 protein inhibits the reaction [[Dietary Fats co-treated with the compound] results in increased expression of EIF2AK3 protein] (PMID 33812996)
- [the compound co-treated with Dietary Fats] results in increased phosphorylation of EIF2AK3 protein (PMID 39579577)
- [Dietary Fats co-treated with the compound] results in increased phosphorylation of EIF2S1 protein (PMID 33812996)
- NUS1 protein inhibits the reaction [[Dietary Fats co-treated with the compound] results in increased phosphorylation of EIF2S1 protein] (PMID 33812996)
- [the compound co-treated with Dietary Fats] results in increased expression of ELOVL7 mRNA (PMID 29127188)
- Diethylhexyl Phthalate inhibits the reaction [[the compound co-treated with Dietary Fats] results in decreased expression of ENO2 mRNA] (PMID 33484791)
- [the compound co-treated with Dietary Fats] results in decreased expression of ENO2 mRNA (PMID 33484791)
- [the compound co-treated with Diethylhexyl Phthalate] results in increased expression of ENO2 mRNA (PMID 31606821)
- EPHX2 gene mutant form inhibits the reaction [the compound results in increased activity of RELA protein] (PMID 21832210)
- EPHX2 gene mutant form results in decreased susceptibility to the compound (PMID 21832210)
- [the compound co-treated with Dietary Fats co-treated with Diethylhexyl Phthalate] results in increased expression of ERMAP mRNA (PMID 33484791)
- aucubin inhibits the reaction [[the compound co-treated with Dietary Fats] results in increased phosphorylation of ERN1 protein] (PMID 35961541)
- [the compound co-treated with Dietary Fats] results in increased phosphorylation of ERN1 protein (PMID 35961541)
- Diethylhexyl Phthalate promotes the reaction [[the compound co-treated with Dietary Fats] results in decreased expression of ERN2 protein] (PMID 33484791)
- [the compound co-treated with Dietary Fats] results in decreased expression of ERN2 protein (PMID 33484791)
- bisphenol A inhibits the reaction [the compound results in decreased expression of ESR1 mRNA] (PMID 24781736)
- Ethinyl Estradiol inhibits the reaction [the compound results in decreased expression of ESR1 mRNA] (PMID 24781736)
- octylphenol inhibits the reaction [the compound results in decreased expression of ESR1 mRNA] (PMID 24781736)
- bisphenol A inhibits the reaction [the compound results in decreased expression of ESR2 mRNA] (PMID 24781736)
- bisphenol A inhibits the reaction [the compound results in decreased expression of ESR2 protein] (PMID 35051763)
- ESR2 protein affects the reaction [Raloxifene Hydrochloride inhibits the reaction [the compound results in decreased secretion of MMP2 protein]] (PMID 23471663)
- Ethinyl Estradiol inhibits the reaction [the compound results in decreased expression of ESR2 mRNA] (PMID 24781736)
- octylphenol inhibits the reaction [the compound results in decreased expression of ESR2 mRNA] (PMID 24781736)
- Diethylhexyl Phthalate inhibits the reaction [[the compound co-treated with Dietary Fats] results in decreased expression of EYA2 mRNA] (PMID 33484791)
- [the compound co-treated with Dietary Fats] results in decreased expression of EYA2 mRNA (PMID 33484791)
- [the compound co-treated with Dietary Fats] results in increased expression of EZH2 mRNA (PMID 29127188)
- [the compound co-treated with Dietary Fats] results in increased expression of EZH2 protein (PMID 29127188)
- [the compound co-treated with Dietary Fats] results in increased expression of FABP4 mRNA (PMID 29127188)
- [the compound co-treated with Dietary Fats] results in increased expression of FABP7 mRNA (PMID 29127188)
- [the compound co-treated with Dietary Fats co-treated with Diethylhexyl Phthalate] results in decreased expression of FAM184A mRNA (PMID 33484791)
- Acrylamide inhibits the reaction [the compound results in increased expression of FASN mRNA] (PMID 34896238)
- [Dietary Fats co-treated with the compound] results in decreased expression of FASN mRNA (PMID 27769711)
- [Dietary Fats co-treated with the compound] results in increased expression of FASN mRNA (PMID 29988851, 33812996)
- esculetin promotes the reaction [[Dietary Fats co-treated with the compound] results in decreased expression of FASN mRNA] (PMID 27769711)
- Glucagon analog inhibits the reaction [[Dietary Fats co-treated with the compound] results in increased expression of FASN mRNA] (PMID 29988851)
- NUS1 protein inhibits the reaction [[Dietary Fats co-treated with the compound] results in increased expression of FASN mRNA] (PMID 33812996)
- [the compound co-treated with Dietary Fats co-treated with Diethylhexyl Phthalate] results in increased expression of FAXC mRNA (PMID 33484791)
- [1-Deoxynojirimycin co-treated with Polysaccharides] inhibits the reaction [[Dietary Fats co-treated with the compound] results in increased expression of FBP2 protein] (PMID 25446853)
- [Dietary Fats co-treated with the compound] results in increased expression of FBP2 protein (PMID 25446853)
- [the compound co-treated with Diethylhexyl Phthalate] results in increased expression of FBXW10 mRNA (PMID 31606821)
- [Dietary Fats co-treated with the compound] results in increased expression of FGF15 mRNA (PMID 29382564)
- [Dietary Fats co-treated with the compound] results in increased expression of FGF15 protein (PMID 29382564)
- Diethylhexyl Phthalate promotes the reaction [[the compound co-treated with Dietary Fats co-treated with Dietary Sugars] results in increased expression of FGF17 mRNA] (PMID 32303808)
- [the compound co-treated with Dietary Fats co-treated with Dietary Sugars] results in increased expression of FGF17 mRNA (PMID 32303808)

Compound: Streptozocin (MeSH D013311)
